# NikR regulon

Organism: Geobacter sulfurreducens PCA
Source: RegPrecise 3
Regulator type: Transcription factor
Regulation mode: repressor
Size: 3 genes in 1 operons
Method: comparative genomics reconstruction; positions are relative to the first gene's start codon

Regulated operons:
- nikMN-nikQ-nikO. Site: GTGTTAC-(14)-GTGACAC at -56 (score 7.6). Genes: nikMN (GSU1279): Substrate-specific component NikM of nickel ECF transporter / Additional substrate-specific component NikN of nickel ECF transporter; nikQ (GSU1280): Transmembrane component NikQ of energizing module of nickel ECF transporter; nikO (GSU1281): ATPase component NikO of energizing module of nickel ECF transporter.

Biological process: Nickel homeostasis
Effector: Nickel ion, (Ni2+)
Regulator family: NikR
Regulator locus tag: GSU2980
Regulog: NikR - Desulfuromonadales
